a ganglioside GD3 + CMP-N-acetyl-9-O-acetyl-beta-neuraminate = a ganglioside Ac-O-9-GT3 + CMP + H(+)
Rhea reaction RHEA:82095

Left side:
- a ganglioside GD3 [α-N-acetylneuraminyl-(2→8)-α-N-acetylneuraminyl-(2→3)-β-D-galactosyl-(1→4)-β-D-glucosyl-(1↔1)-ceramide(2−)]: CHEBI:79214; formula C38H59N3O29R2, charge -2; SMILES *C(=O)N[C@@H](CO[C@@H]1O[C@H](CO)[C@@H](O[C@@H]2O[C@H](CO)[C@H](O)[C@H](O[C@]3(C(=O)[O-])C[C@H](O)[C@@H](NC(C)=O)[C@H]([C@H](O)[C@@H](CO)O[C@]4(C(=O)[O-])C[C@H](O)[C@@H](NC(C)=O)[C@H]([C@H](O)[C@H](O)CO)O4)O3)[C@H]2O)[C@H](O)[C@H]1O)[C@@H](*)O
- CMP-N-acetyl-9-O-acetyl-beta-neuraminate [CMP-N-β-acetyl-9-O-acetylneuraminate(2−)]: CHEBI:229947; formula C22H31N4O17P, charge -2; SMILES CC(=O)N[C@H]1[C@H]([C@H](O)[C@H](O)COC(C)=O)O[C@](OP(=O)([O-])OC[C@H]2O[C@@H](n3ccc(N)nc3=O)[C@H](O)[C@@H]2O)(C(=O)[O-])C[C@@H]1O
Right side:
- a ganglioside Ac-O-9-GT3 [α-N-acetyl-9-O-acetylneuraminosyl-(2→8)-N-acetyl-α-neuraminosyl-(2→8)-N-acetyl-α-neuraminosyl-(2→3)-β-D-galactosyl-(1→4)-β-D-glucosyl-(1↔1')-ceramide(3−)]: CHEBI:142349; formula C51H77N4O38R2, charge -3; SMILES [1*][C@@H](O)[C@H](CO[C@@H]1O[C@H](CO)[C@@H](O[C@@H]2O[C@H](CO)[C@H](O)[C@H](O[C@]3(C(=O)[O-])C[C@H](O)[C@@H](NC(C)=O)[C@H]([C@H](O)[C@@H](CO)O[C@]4(C(=O)[O-])C[C@H](O)[C@@H](NC(C)=O)[C@H]([C@H](O)[C@@H](CO)O[C@]5(C(=O)[O-])C[C@H](O)[C@@H](NC(C)=O)[C@H]([C@H](O)[C@H](O)COC(C)=O)O5)O4)O3)[C@H]2O)[C@H](O)[C@H]1O)NC([2*])=O
- CMP [cytidine 5'-monophosphate(2−)]: CHEBI:60377; formula C9H12N3O8P, charge -2; SMILES Nc1ccn([C@@H]2O[C@H](COP(=O)([O-])[O-])[C@@H](O)[C@H]2O)c(=O)n1
- H(+) [hydron]: CHEBI:15378; formula H, charge 1; SMILES [H+]
Reaction SMILES (left to right): *C(=O)N[C@@H](CO[C@@H]1O[C@H](CO)[C@@H](O[C@@H]2O[C@H](CO)[C@H](O)[C@H](O[C@]3(C(=O)[O-])C[C@H](O)[C@@H](NC(C)=O)[C@]([H])([C@H](O)[C@@H](CO)O[C@]4(C(=O)[O-])C[C@H](O)[C@@H](NC(C)=O)[C@]([H])([C@H](O)[C@H](O)CO)O4)O3)[C@H]2O)[C@H](O)[C@H]1O)[C@@H](*)O.[H][C@@]1([C@H](O)[C@H](O)COC(C)=O)O[C@](OP(=O)([O-])OC[C@H]2O[C@@H](N3C=CC(N)=NC3=O)[C@H](O)[C@@H]2O)(C(=O)[O-])C[C@H](O)[C@H]1NC(C)=O>>[1*][C@@H](O)[C@H](CO[C@@H]1O[C@H](CO)[C@@H](O[C@@H]2O[C@H](CO)[C@H](O)[C@H](O[C@]3(C(=O)[O-])C[C@H](O)[C@@H](NC(C)=O)[C@]([H])([C@H](O)[C@@H](CO)O[C@]4(C(=O)[O-])C[C@H](O)[C@@H](NC(C)=O)[C@]([H])([C@H](O)[C@@H](CO)O[C@]5(C(=O)[O-])C[C@H](O)[C@@H](NC(C)=O)[C@]([H])([C@H](O)[C@H](O)COC(C)=O)O5)O4)O3)[C@H]2O)[C@H](O)[C@H]1O)NC([2*])=O.NC1=NC(=O)N([C@@H]2O[C@H](COP(=O)([O-])[O-])[C@@H](O)[C@H]2O)C=C1.[H+]
Status: preliminary, chemically balanced.
Comment: ST8SIA1 (Q92185) and ST8SIA5 (O15466) are sialyltransferases that add sialyl residue to GD3 and produce GT3, they could also use acetylated sialyl residue and produce the acetylated GT3.
General form of 1 reaction(s):
- a ganglioside GD3 (d18:1(4E)) + CMP-N-acetyl-9-O-acetyl-beta-neuraminate = a ganglioside Ac-O-9-GT3 (d18:1(4E)) + CMP + H(+) (RHEA:82115)
